Relations of Homo sapiens ITPRID1 in Comparative Toxicogenomics Database, through Pathway Commons

ITPRID1 is affected by Arsenic [PMID 25304211]; FR900359 [PMID 37730182]; aflatoxin B1 [PMID 27153756]; benzo[a]pyrene [PMID 27901495]; fulvestrant [PMID 31601247]; nickel atom [PMID 25583101].